ASXL2 (additional sex combs like 2 (Drosophila))
Signalling relations curated in SPIKE. Organism: Homo sapiens.

- Upstream: ATM regulates (effect not stated) ASXL2 by phosphorylation [Matsuoka 2007, PMID 17525332]
- Interacts with: PRPF40A (IP) [PMID 15231748, 16713569]; TRAF6 (IP) [PMID 17353931]